# Mucopolysaccharidosis type I
KEGG disease H00128
Also called: Hurler-Scheie syndrome; Hurler syndrome; Scheie syndrome
Category: Inherited metabolic disorder, Lysosomal disease

Mucopolysaccharidosis type I (MPS1) is an autosomal recessive lysosomal storage disorder caused by deficient activity of alpha-L-iduronidase in glycosaminoglycan degradation. The enzyme defect results in the accumulation of heparan sulfate and dermatan sulfate in many organs, as well as elevated metabolite levels in urine. Hurler syndrome is characterized by coarse faces, hydrocephalus, dysostosis multiplex, cardiac valve disease, airway obstruction, and mental retardation. Scheie syndrome is a milder form.

[Genes]
* (MPS1) IDUA (alpha-L-iduronidase)

[Pathways]
* Glycosaminoglycan degradation (hsa00531)
* Lysosome (hsa04142)

[Networks]
* Glycosaminoglycan degradation (nt06012)
* Lysosome (nt06551)

[Drugs]
* Laronidase

[Parent group]
* Mucopolysaccharidosis
* Lysosomal storage disease

[Classification]
* Human diseases in ICD-11 classification > 05 Endocrine, nutritional or metabolic diseases > Metabolic disorders > Inborn errors of metabolism > 5C56  Lysosomal diseases
* Pathway-based classification of diseases > Glycan/glycoprotein metabolism > nt06012  Glycosaminoglycan degradation
* Pathway-based classification of diseases > Cellular processes > nt06551  Lysosome

[Cross-references]
* ICD-11: 5C56.30
* MeSH: D008059
* OMIM: 607014 607015 607016

[References]
* Heese BA. Current strategies in the management of lysosomal storage diseases. Semin Pediatr Neurol 15:119-26 (2008) doi:10.1016/j.spen.2008.05.005
* Diez-Roux G and Ballabio A. Sulfatases and human disease. Annu Rev Genomics Hum Genet 6:355-79 (2005) doi:10.1146/annurev.genom.6.080604.162334
* El Dib RP and Pastores GM. Laronidase for treating mucopolysaccharidosis type I. Genet Mol Res 6:667-74 (2007)
* Bunge S et al. Mucopolysaccharidosis type I: identification of 13 novel mutations of the alpha-L-iduronidase gene. Hum Mutat 6:91-4 (1995) PMID:7550242 [MPS1]
